PTP4A2: pathway-derived functional interactions
Reactome functional interaction network. Organism: Homo sapiens.

- PTP4A2 acts on [activation] CDKN1A.
- PTP4A2 inhibits (-) [inhibition, shared input] RABGGTA.
- PTP4A2 is functionally linked, without direction, to [same complex, same reaction, shared input] RABGGTB.